ACP2 (Homo sapiens): relations recorded in Comparative Toxicogenomics Database
Pathway Commons computed the links between genes from records about chemicals. Many just mean that two genes share a chemical or a treatment in the cited papers.

ACP2 has its expression controlled by FGF2 [PMID 37664457].
ACP2 is affected by 14-Deoxy-11,12-didehydroandrographolide [PMID 22101062]; 2,3-dimethoxynaphthalene-1,4-dione [PMID 17547211]; 4,4'-sulfonyldiphenol [PMID 34186270]; Bisphenol B [PMID 34186270]; Mercury [PMID 17547211]; N(alpha)-methyl-L-tryptophan [PMID 31054353]; N-methyl-4-phenylpyridinium [PMID 12710931]; N-nitrosodimethylamine [PMID 17547211]; aflatoxin B1 [PMID 27153756]; all-trans-retinoic acid [PMID 33167477]; anthracene [PMID 28803881]; antimony(0) [PMID 17547211]; bisphenol A [PMID 23557687, 25181051, 30903817, 34186270, 37567409]; carbamazepine [PMID 25979313]; chromium atom [PMID 17547211]; cyclosporin A [PMID 20106945, 25562108]; dipotassium bis[mu-tartrato(4-)]diantimonate(2-) trihydrate [PMID 17547211]; doxorubicin [PMID 29803840]; iron dichloride [PMID 35984750]; ivermectin [PMID 32959892]; naphthalene [PMID 28803881]; phenanthrene [PMID 28803881]; potassium dichromate [PMID 17547211]; pyrene [PMID 28803881]; sulindac [PMID 11906190].
ACP2 is affected by temozolomide [PMID 31758290].